# B4GALNT4
Organism: Homo sapiens
Identifier: Q76KP1
Protein name: N-acetyl-beta-glucosaminyl-glycoprotein 4-beta-N-acetylgalactosaminyltransferase 1

Regulation collected from pathway and interaction resources:
1. ESR1 (Estrogen receptor) regulates transcription of B4GALNT4 [HTRIdb; PMID 18414489]

Intercellular roles and location: intracellular, transmembrane